Targeting regulated cell death (RCD) with small-molecule compounds in triple-negative breast cancer: a revisited perspective from molecular mechanisms to targeted therapies
Targeting regulated cell death (RCD) with small-molecule compounds in triple-negative breast cancer: a revisited perspective from molecular mechanisms to targeted therapies. Minru Liao, et al. J Hematol Oncol. 2022;15:44. PMC9006445, F2

Core autophagy-dependent cell death signaling pathways in triple negative breast cancer (TNBC). Autophagy is a complex regulation process involving many upstream signaling pathways. Mammalian target of rapamycin (mTOR) is a negative regulator of autophagy, which is composed of mammalian target of rapamycin complex (mTORC) 1 and mTORC2. Among them, mTORC1 is the main autophagy regulator and phosphatidylinositol 3 kinase complex 1 (PI3KC1)-protein kinase B (Akt)-mTORC1 pathway inhibits the occurrence of autophagy. P53 pathway negatively regulates mTOR pathways to promote autophagy. When mTORC1 is inhibited, it can indirectly activate unc-51-like kinase 1 (ULK1) complex (including ULK1, autophagy associated protein (ATG) 101, ATG13, and focal adhesion kinase interacting protein of 200 kDa (FIP200)). ULK1 complex is closely related to Beclin1, and ULK1 can phosphorylate ATG14, which promotes the binding of Beclin1 to vacuolar protein sorting 34 (VPS34) and ultimately participates in the regulation of autophagy. Forkhead box O (FoxO) had been shown to regulate autophagy by transcriptional dependent mechanism. P62 can bind light chain 3 (LC3)-labeled autophagosomes to substrates, promote the combination of substrates and autophagosomes, and promote the occurrence of autophagy. Additionally, the inhibiting of Ras-Raf-MAPK pathway and NF-κB pathway could also regulate autophagy. Abbreviations: AKT: Protein kinase B; ATG: Autophagy associated protein; ERK: Extracellular signal-regulated kinase; FIP200: Focal adhesion kinase interacting protein of 200 kDa; FoxO: Forkhead box O; LC3: Light chain 3; MEK: Mitogen-activated protein kinase kinase; mTORC1: Mammalian target of rapamycin complex 1; PI3KC1: Phosphatidylinositol 3 kinase complex 1; ULK1: Unc-51-like kinase 1; Vps34: Vacuolar protein sorting 34

Candidate Homo sapiens genes, from OCR of the figure and alias matching: ATG101, ULK1, ATG13, ATG14, AMBRA1
Candidate Mus musculus genes, from OCR of the figure and alias matching: ras, Atg101, Ulk1, Atg13, Atg14, Ambra1
